Lipofuscin
Caenorhabditis elegans, Comparative Toxicogenomics Database, MeSH D008062

Effects on cell and tissue processes:
- [Hexachlorocyclohexane results in increased detection of oxidative stress] which results in increased abundance of Lipofuscin, in Body Regions (PMID 32416425, 33218777)
- [Aflatoxin B1 affects lipid metabolic process] which results in increased abundance of Lipofuscin, in Intestines (PMID 39675545)
- SKN-1 protein mutant form inhibits the reaction [[Aflatoxin B1 affects lipid metabolic process] which results in increased abundance of Lipofuscin] (PMID 39675545)
- [Allura Red AC Dye affects pigment accumulation in tissues] which results in increased abundance of Lipofuscin (PMID 37254351)
- [arsenite results in increased pigment accumulation in tissues] which results in increased abundance of Lipofuscin, in Intestines (PMID 26796881)
- [azo rubin S affects pigment accumulation in tissues] which results in increased abundance of Lipofuscin (PMID 37254351)
- [quinoline yellow affects pigment accumulation in tissues] which results in increased abundance of Lipofuscin (PMID 37254351)
- [Tartrazine affects pigment accumulation in tissues] which results in increased abundance of Lipofuscin (PMID 37254351)
- [convallatoxin results in decreased pigment metabolic process involved in pigment accumulation] which results in decreased abundance of Lipofuscin, in Tissues (PMID 28503972)
- [Resveratrol results in decreased pigment metabolic process involved in pigment accumulation] which results in decreased abundance of Lipofuscin, in Tissues (PMID 28503972)
- [Hexachlorocyclohexane results in increased reactive oxygen species metabolic process] which results in increased abundance of Lipofuscin, in Body Regions (PMID 32416425)
